UGO1 (SGD:S000002878)
GO-CAM causal activity model. Organism: Saccharomyces cerevisiae S288C.

Annotated activities:
- UGO1 has no recorded molecular function [no data found: GO_REF:0000015]
- UGO1 acts in mitochondrial fusion [mutant phenotype: PMID 12808034]
Other statements:
- UGO1 (located in mitochondrial outer membrane) [high throughput direct assay: PMID 16407407]
- UGO1 (located in mitochondrion) [high throughput direct assay: PMID 24769239]